Data on one enzyme class from the literature (BRENDA)
Reaction: cobalt-precorrin-7 + S-adenosyl-L-methionine = cobalt-precorrin-8 + S-adenosyl-L-homocysteine
Natural substrates and products in Salmonella enterica subsp. enterica serovar Typhimurium: cobalt-precorrin-7 + S-adenosyl-L-methionine -> cobalt-precorrin-8 + S-adenosyl-L-homocysteine (methylation occurs at C-5) [Santander 2006]
Natural substrates and products in Priestia megaterium: cobalt-precorrin-7 + S-adenosyl-L-methionine -> cobalt-precorrin-8 + S-adenosyl-L-homocysteine [Moore 2013]

Natural substrates and products in Priestia megaterium DSM 509: cobalt-precorrin-7 + S-adenosyl-L-methionine -> cobalt-precorrin-8 + S-adenosyl-L-homocysteine [Moore 2013]

Enzyme: EC 2.1.1.289: cobalt-precorrin-7 (C5)-methyltransferase.
Class: Transferases > Transferring one-carbon groups > Methyltransferases
Synonyms: CbiE, CbiET
BRENDA pathways: vitamin B12 metabolism
KEGG pathways: Porphyrin metabolism
MetaCyc pathways: cob(II)yrinate a,c-diamide biosynthesis I (early cobalt insertion)
Protein in Salmonella enterica subsp. enterica serovar Typhimurium: studied in [Santander 2006]
Names used in Salmonella enterica subsp. enterica serovar Typhimurium: CbiE [Santander 2006]
Protein in Priestia megaterium: studied in [Moore 2013]
Names used in Priestia megaterium: CbiET [Moore 2013]

References:
[Santander 2006] Santander, P.J.; Kajiwara, Y.; Williams, H.J.; Scott, A.I. Structural characterization of novel cobalt corrinoids synthesized by enzymes of the vitamin B12 anaerobic pathway (2006), Bioorg. Med. Chem., 14, 724-731.
[Moore 2013] Moore, S.; Lawrence, A.; Biedendieck, R.; Deery, E.; Frank, S.; Howard, M.; Rigby, S.; Warren, M. Elucidation of the anaerobic pathway for the corrin component of cobalamin (vitamin B12) (2013), Proc. Natl. Acad. Sci. USA, 110, 14906-14911.